Organism: Homo sapiens
Source: PhosphoSitePlus regulatory sites

Modified sites with a known effect (1):
- S88 phosphorylation: PLIKEKLsQGVTLVV | domain Thymidylate_kin | function: molecular association, regulation; intracellular localization | process: DNA repair, induced | protein binding: Tip60 (induced) | other binding: DNA (induced) | PMID 30199284

Protein: DTYMK (deoxythymidylate kinase)
Protein type: EC 2.7.4.9; Kinase, other; Mitochondrial; Nucleotide Metabolism - pyrimidine
UniProt: P23919
